High-throughput cluster 89
Organism: Saccharomyces cerevisiae S288C
Source: YHTP2008, clusters from affinity purification and mass spectrometry

Subunits:
IMD1
IMD2
IMD3
IMD4
RPL3
RPS3
YAR075W

Related known complex: cytoplasmic ribosomal large subunit, cytoplasmic ribosomal small subunit